Organism: Rhodobacterales
Source: RegPrecise 3
Regulator type: RNA regulatory element
Genomes: Silicibacter TM1040 (3 genes); Sulfitobacter sp. EE-36 (3 genes); Roseovarius nubinhibens ISM (3 genes); Oceanicaulis alexandrii HTCC2633 (4 genes); Hyphomonas neptunium ATCC 15444 (4 genes); Oceanicola batsensis HTCC2597 (5 genes); Rhodobacter sphaeroides 2.4.1 (3 genes); Jannaschia sp. CCS1 (3 genes); Loktanella vestfoldensis SKA53 (1 genes); Oceanicola granulosus HTCC2516 (1 genes); Roseobacter sp. MED193 (3 genes); Roseovarius sp. 217 (3 genes); Rhodobacterales bacterium HTCC2654 (5 genes); Paracoccus denitrificans PD1222 (4 genes)

Regulated gene orthologs, most conserved first:
- gcvH (Glycine cleavage system H protein): 12 of 14 genomes (TM1040_2392, EE36_09008, ISM_05730, OA2633_14101, HNE_2720, OB2597_14836, RSP_2194, Jann_3621, MED193_09370, ROS217_16246, RB2654_18578, Pden_2347)
- gcvP (Glycine dehydrogenase [decarboxylating] (glycine cleavage system P protein) (EC 1.4.4.2)): 12 of 14 genomes (TM1040_2391, EE36_09013, ISM_05725, OA2633_14106, HNE_2721, OB2597_14851, RSP_2195, Jann_3622, MED193_09365, ROS217_16251, RB2654_18563, Pden_2346)
- gcvT (Aminomethyltransferase (glycine cleavage system T protein) (EC 2.1.2.10)): 11 of 14 genomes (TM1040_2393, EE36_09003, ISM_05735, OA2633_14096, HNE_2719, OB2597_14831, RSP_2193, Jann_3620, ROS217_16241, RB2654_18583, Pden_2348)
- dadA (D-amino acid dehydrogenase small subunit (EC 1.4.99.1)): 4 of 14 genomes (SKA53_10389, OG2516_12556, MED193_00175, Pden_0183)
- RB2654_18573 (Uncharacterized conserved protein): 2 of 14 genomes (OB2597_14846, RB2654_18573)

Regulog: Glycine - Rhodobacterales
Biological process: Glycine metabolism
Effector: Glycine
Regulator family: RF00504
